Candidate Homo sapiens genes, from OCR of the figure and alias matching: TXN, GSK3B, CDH1, CDH2

Caption: TXN in the cytoplasm mediated TGF-β induced EMT through Akt/GSK-3β signaling pathway, which could be blocked by TXNRD1 inhibitor (BBSKE) and siTXN. Overexpression of TXN leads to activation of Akt induced inactivation (phosphorylation) of GSK-3β, and repression of E-cadherin expression and increase of N-cadherin expression by transcription factor Snail and Slug. LY294002 could suppress Akt/GSK-3β, Snail and Slug which are the downstream signaling pathways of TXN in TXN-overexpressing cells.
Paper: Thioredoxin 1 mediates TGF-β-induced epithelial-mesenchymal transition in salivary adenoid cystic carcinoma. Yang Jiang, et al. Oncotarget. 2015 Sep 22;6(28):25506-25519. PMC4694848, F7
Pathway figure: Thioredoxin 1 mediates TGF-Beta-induced epithelial-mesenchymal transition in salivary adenoid cystic carcinoma
